# Delta3,5-Delta2,4-dienoyl-CoA isomerase
EC 5.3.3.21
Class: Isomerases > Intramolecular oxidoreductases > Transposing C=C bonds
Systematic name: (3E,5Z)-alka-3,5-dienoyl-CoA Delta3,5-Delta2,4 isomerase
Also called: 3,5-tetradecadienoyl-CoA isomerase; DCI1 (gene name)

[Reaction]
  a (3E,5Z)-alka-3,5-dienoyl-CoA = a (2E,4E)-alka-2,4-dienoyl-CoA

[Substrates]
  (3E,5Z)-alka-3,5-dienoyl-CoA

[Products]
  (2E,4E)-alka-2,4-dienoyl-CoA

[Comment]
  The enzyme participates in an alternative degradation route of fatty acids with cis-double bonds on odd-number carbons such as oleate and linoleate. The main physiological substrate is (3E,5Z)-tetradeca-3,5-dienoyl-CoA, but other (3E,5Z)-dienoyl-CoAs with varying carbon chain lengths are also substrates.

[Orthologs]
  Delta3,5-Delta2,4-dienoyl-CoA isomerase (ECH1, K12663): human ECH1; Arabidopsis DCI1
  Delta3,5-Delta2,4-dienoyl-CoA isomerase (DCI1, K22587): budding yeast DCI1

[History]
  EC 5.3.3.21 created 2018

[References]
  Filppula SA et al. Delta3,5-delta2,4-dienoyl-CoA isomerase from rat liver. Molecular characterization. J Biol Chem 273:349-55 (1998) PMID:9417087
  Modis Y et al. The crystal structure of dienoyl-CoA isomerase at 1.5 A resolution reveals the importance of aspartate and glutamate sidechains for catalysis. Structure 6:957-70 (1998) PMID:9739087
  Geisbrecht BV et al. Preliminary characterization of Yor180Cp: identification of a novel peroxisomal protein of saccharomyces cerevisiae involved in fatty acid metabolism. Biochem Biophys Res Commun 260:28-34 (1999) PMID:10381339
  Gurvitz A et al. Alternatives to the isomerase-dependent pathway for the beta-oxidation of oleic acid are dispensable in Saccharomyces cerevisiae. Identification of YOR180c/DCI1  encoding peroxisomal delta(3,5)-delta(2,4)-dienoyl-CoA isomerase. J Biol Chem 274:24514-21 (1999) PMID:10455114
  Zhang D et al. Delta 3,5,delta 2,4-dienoyl-CoA isomerase is a multifunctional isomerase. A structural and mechanistic study. J Biol Chem 276:13622-7 (2001) PMID:11278886
  Goepfert S et al. Molecular identification and characterization of the Arabidopsis delta(3,5),delta(2,4)-dienoyl-coenzyme A isomerase, a peroxisomal enzyme participating in the beta-oxidation cycle of unsaturated fatty acids. Plant Physiol 138:1947-56 (2005) PMID:16040662
